MNXR201855: reaction in the MetaNetX namespace

Reaction: adenosine 3',5'-bisphosphate [side 1] + FMN [side 2] = adenosine 3',5'-bisphosphate [side 2] + FMN [side 1]
Mass and charge balanced. Transport between compartments.
Compounds:
- adenosine 3',5'-bisphosphate (MNXM1103458; chebi:58343), C10H11N5O10P2, charge -4, SMILES NC1=NC=NC2=C1N=CN2[C@@H]1O[C@H](COP(=O)([O-])[O-])[C@@H](OP(=O)([O-])[O-])[C@H]1O
- FMN (MNXM1364148; chebi:58210), C17H18N4O9P, charge -3, SMILES CC1=C(C)C=C2C(=C1)N=C1C(=O)[N-]C(=O)N=C1N2C[C@H](O)[C@H](O)[C@H](O)COP(=O)([O-])[O-]

The same reaction in each source database:
- Rhea 73155: FMN(in) + adenosine 3',5'-bisphosphate(out) = FMN(out) + adenosine 3',5'-bisphosphate(in)
